Automatic matches of the figure's words to Homo sapiens gene names (unchecked): DLAT, DLD, PDHA1, PDHX, PDHA2, PDHB

Caption: Pathways for the biosynthesis of AroAAs in M. maripaludis. The precursors for the de novo pathway in methanogens are not known, but homologs for genes at all the steps after 3-dehydroquinate are present in the genomic sequence (see the text). After chorismate, the pathway splits into three branches, one of which leads to tryptophan. At prephenate, the branches leading to phenylalanine and tyrosine form. The aryl acid pathway starts from phenylacetate, p-hydroxyphenylacetate, and indoleacetate, precursors for phenylalanine, tyrosine, and tryptophan, respectively. The enzymes shown are DHQ, CM, PDT, PDH, AroAT, and IOR. Possible transcriptional regulation of DHQ is indicated by double dashed lines. Inhibition (−) or activation (+) of the PDT and PDH enzyme activities are indicated by single dashed lines.
Paper: Two Biosynthetic Pathways for Aromatic Amino Acids in the Archaeon Methanococcus maripaludis. Iris Porat, et al. J Bacteriol. 2004 Aug;186(15):4940-4950. PMC451642, F1
Pathway figure: Pathways for the biosynthesis of AroAAs in M
